Coagulation factor VIIIa (Coagulation factor VIII, F8, UniProt P00451)

Organism: Homo sapiens

Reactions it takes part in
Coagulation factor VIII => Coagulation factor VIIIa; catalysed by Thrombin

Function
Factor VIII, along with calcium and phospholipid, acts as a cofactor for factor IXa when it converts factor X to the activated form, factor Xa